Left side:
- dodecanoate: CHEBI:18262; formula C12H23O2, charge -1; SMILES CCCCCCCCCCCC(=O)[O-]
- reduced [NADPH--hemoprotein reductase]: GENERIC:11964; reactive part FMNH2 (CHEBI:57618)
- O2 [dioxygen]: CHEBI:15379; formula O2, charge 0; SMILES O=O
Right side:
- 10-hydroxydodecanoate [10-hydroxylaurate]: CHEBI:167542; formula C12H23O3, charge -1; SMILES CCC(O)CCCCCCCCC(=O)[O-]
- oxidized [NADPH--hemoprotein reductase]: GENERIC:11965; reactive part FMN (CHEBI:58210)
- H2O [water]: CHEBI:15377; formula H2O, charge 0; SMILES O
- H(+) [hydron]: CHEBI:15378; formula H, charge 1; SMILES [H+]
Reaction SMILES (left to right): CCCCCCCCCCCC(=O)[O-].CC1=C(C)C=C2C(=C1)NC1=C(NC(=O)NC1=O)N2C[C@H](O)[C@H](O)[C@H](O)COP(=O)([O-])[O-].O=O>>CCC(O)CCCCCCCCC(=O)[O-].CC1=C(C)C=C2C(=C1)/N=C1/C(=O)[N-]C(=O)N=C1N2C[C@H](O)[C@H](O)[C@H](O)COP(=O)([O-])[O-].[H]O[H].[H+]
Status: approved, chemically balanced.

Enzymes curated in Swiss-Prot (3 proteins, 3 organisms):
- Aspergillus oryzae (strain 3.042) (Yellow koji mold): CYP505C3, Self-sufficient cytochrome P450 monooxygenase CYP505C3 (I7ZK32; physiological direction left-to-right; experimental; PMID:36607403)
- Homo sapiens (Human): CYP4Z1, Cytochrome P450 4Z1 (Q86W10; physiological direction left-to-right; experimental; PMID:19090726, PMID:29018033)
- Oidiodendron maius (strain Zn): CYP505AG1, Self-sufficient cytochrome P450 monooxygenase CYP505AG1 (A0A0C3HJL3; physiological direction left-to-right; experimental; PMID:36607403)

Literature: PMID:19090726, PMID:29018033, PMID:36607403

These participants make up RHEA:66892: dodecanoate + reduced [NADPH--hemoprotein reductase] + O2 = 10-hydroxydodecanoate + oxidized [NADPH--hemoprotein reductase] + H2O + H(+)
